# Tubby protein homolog (TUB, UniProt P50607)

Organism: Homo sapiens

## Regulation
[Muscarinic acetylcholine receptor M1:5-hydroxytryptamine receptor 2C:Gαq:Guanine nucleotide-binding protein G(I)/G(S)/G(T) subunit beta-1:Guanine nucleotide-binding protein G(T) subunit gamma-T1:Tubby protein homolog] activates (+) [Gαq:1-phosphatidylinositol 4,5-bisphosphate phosphodiesterase beta1:Tubby protein homolog:PIP2 [3H]]
[Gαq:1-phosphatidylinositol 4,5-bisphosphate phosphodiesterase beta1:Tubby protein homolog:PIP2 [3H]] activates (+) Tubby protein homolog
[Gαq:1-phosphatidylinositol 4,5-bisphosphate phosphodiesterase beta1:Tubby protein homolog:PIP2 [3H]] activates (+) Inositol 1,4,5-trisphosphate
Tubby protein homolog activates (+) Tubby protein homolog

## Function
Functions in signal transduction from heterotrimeric G protein-coupled receptors. Binds to membranes containing phosphatidylinositol 4,5-bisphosphate. Can bind DNA (in vitro). May contribute to the regulation of transcription in the nucleus. Could be involved in the hypothalamic regulation of body weight (By similarity). Contribute to stimulation of phagocytosis of apoptotic retinal pigment epithelium (RPE) cells and macrophages.